Organism: Acidothermus cellulolyticus 11B
Source: RegPrecise 3
Regulator type: Transcription factor
Size: 18 genes in 4 operons
Method: comparative genomics reconstruction; positions are relative to the first gene's start codon

Regulated operons:
Operon iolR3
  Site: ATTTTGTAAAGACATTCT at -99 (score 4.7)
  iolR3 (Acel_1804): Inositol utilization transcriptional regulator, GntR family
Operon iolG-iolTA-iolTB-iolTC-iolG-iolH-iolG-iolE
  Sites: AAGATGTTATTACAAAGT at -98 (score 4.2); ACAAAGTCTTGACATGGC at -87 (score 3.8)
  iolG (Acel_1805): Myo-inositol 2-dehydrogenase (EC 1.1.1.18)
  iolTA (Acel_1806): Inositol ABC transport system sugar-binding protein
  iolTB (Acel_1807): Inositol ABC transport system permease protein
  iolTC (Acel_1808): Inositol ABC transport system ATP-binding protein
  iolG (Acel_1809): Myo-inositol 2-dehydrogenase (EC 1.1.1.18)
  iolH (Acel_1810): putative sugar-phosphate epimerase/isomerase IolH
  iolG (Acel_1811): Myo-inositol 2-dehydrogenase 2 (EC 1.1.1.18)
  iolE (Acel_1812): Inosose dehydratase (EC 4.2.1.44)
Operon iolE-Acel_1815-iolG2-Acel_1813
  Site: ATATTGTCAGGTCTAACT at -27 (score 4.2)
  iolE (Acel_1816): Inosose dehydratase (EC 4.2.1.44)
  Acel_1815: Oxidoreductase, short chain dehydrogenase/reductase family
  iolG2 (Acel_1814): Myo-inositol 2-dehydrogenase 1 (EC 1.1.1.18)
  Acel_1813: Protein involved in biosynthesis of mitomycin antibiotics/polyketide fumonisin
Operon iolC-iolJ-iolB-iolD-iolA
  Site: AGAATGTCTTTACAAAAT at -83 (score 4.7)
  iolC (Acel_1803): 5-keto-2-deoxygluconokinase (EC 2.7.1.92)
  iolJ (Acel_1802): 5-keto-2-deoxy-D-gluconate-6 phosphate aldolase (EC 4.1.2.29)
  iolB (Acel_1801): 5-deoxy-glucuronate isomerase (EC 5.3.1.-)
  iolD (Acel_1800): Epi-inositol hydrolase (EC 3.7.1.-)
  iolA (Acel_1799): Methylmalonate-semialdehyde dehydrogenase (EC 1.2.1.27)

Regulon: IolR regulon
Biological process: Inositol utilization
Regulator family: GntR/Others
Regulator locus tag: Acel_1804
Regulog: IolR - Frankineae/Propionibacterineae/Pseudonocardiaceae
